TUBAL3: innate immunity interactions
Curated in InnateDB. Organism: Homo sapiens.

- RNF2 (RING1B) physically associates with TUBAL3 (physical association). coimmunoprecipitation, epithelial cell, prostate gland, PMID 24457600